D-alanine biosynthesis in Coprothermobacter proteolyticus (strain ATCC 35245 / DSM 5265 / OCM 4 / BT)

Class: Amino-acid biosynthesis

Sub-pathway: D-alanine from L-alanine
Step 1 of 1: Alanine racemase, gene alr (COPRO5265_1229), UniProt B5Y9T8, EC 5.1.1.1
  L-alanine = D-alanine [RHEA:20249]
  Cofactors: pyridoxal 5'-phosphate
  Evidence for the pathway: by sequence model
